PTENP1 (Homo sapiens): relations recorded in Comparative Toxicogenomics Database

PTENP1 is affected by T-2 toxin [PMID 34581912]; benzo[a]pyrene [PMID 27901495]; doxorubicin [PMID 29803840]; formaldehyde [PMID 27664576].